Cpt1a (carnitine palmitoyltransferase 1a, liver)
Mus musculus, PhosphoSitePlus regulatory sites

Protein type: EC 2.3.1.21; Lipid Metabolism - fatty acid; Membrane protein, integral; Membrane protein, multi-pass; Mitochondrial; SUCCINYLTRANSFERASE; Transferase
UniProt: P97742

Modified sites with a known effect (1):
- K675 acetylation: AVDSPFLkEVLSEPW | domain Carn_acyltransf | function: protein degradation; ubiquitination | note: abnormal triglyceride (TG) accumulation in hepatocytes | PMID 37293270
